Organism: Homo sapiens
Source: OmniPath, functional category of intercellular communication
Parent category: ecm

Members (2):
1. AGRN, HSPG2

Category: proteoglycan